Bambi (MGI:MGI:1915260)
GO-CAM causal activity model. Organism: Mus musculus.

Annotated activities:
- Bambi acts causally upstream of or within transforming growth factor beta receptor signaling pathway [sequence alignment: PMID 11165491]
Other statements:
- Bambi (located in membrane) [sequence alignment: PMID 11165491]